EXOSC6: innate immunity interactions
Curated in InnateDB. Organism: Homo sapiens.

AICDS physically associates with EXOSC6 (physical association). anti bait coimmunoprecipitation, B cell, Burkitt lymphoma cell line, PMID 21255825